A compound

Properties
Formula: C48H78O19
Exact mass: 958.5137
Mol weight: 959.12

Classification
Glycosides > O-glycosides > Saponins > Triterpenoid

The compound described above: Asiaticoside
KEGG compound C15428
Also called: Madecassol

Comment
Same as: D07576

Cross-references
CAS: 16830-15-2
PubChem: 17396425
KNApSAcK: C00032742
NIKKAJI: J13.965C
